Reaction: NADH + H2O <-> AMP + Reduced nicotinamide nucleotide (SABIO-RK)

Arabidopsis thaliana: NAD+ diphosphatase (EC 3.6.1.22), NUDT19 (Q94A82). Source: Molecular characterization of organelle-type Nudix hydrolases in Arabidopsis (PMID 18815383).
  NADH + H2O => AMP + Reduced nicotinamide nucleotide; tissue leaf; cofactor Mg2+
  values for mutant without transit peptide N-terminal His-tagged, pH 8.0, 37.0 °C: Km(NADH) 0.0003353 M, kcat(NADH) 0.56 s^-1, kcat/Km(NADH) 1600 M^-1 s^-1
Arabidopsis thaliana: NAD+ diphosphatase (EC 3.6.1.22), NUDT2 (Q94B74). Source: Comprehensive analysis of cytosolic Nudix hydrolases in Arabidopsis thaliana (PMID 15878881).
  H2O + NADH => Reduced nicotinamide nucleotide + AMP; cofactor Mg2+; recombinant; pH 8, 37 °C; concentration(NADH) 5e-06 to 0.0003 M, kcat 0.01 s^-1, Km(NADH) 2.23e-05 ± 1.1e-06 M, kcat/Km(NADH) 430 M^-1 s^-1, Vmax 2.667e-06 ± 1.667e-07 mol s^-1 g^-1, concentration(Mg2+) 0.005 M, concentration(unknown compound) 0.0033 to 0.0167 mg/ml
Arabidopsis thaliana: NAD+ diphosphatase (EC 3.6.1.22), NUDT1 (Q9CA40). Source: Cloning and characterization of the first member of the Nudix family from Arabidopsis thaliana (PMID 12399474).
  NADH + H2O => Reduced nicotinamide nucleotide + AMP; cofactor Mn2+; rate law Michaelis-Menten; recombinant; pH 7, 37 °C; concentration(NADH) 0.0001 to 0.003 M, Km(NADH) 0.00036 ± 5e-05 M, concentration(Mn2+) 0.005 M, concentration(unknown compound) 6.667e-08 to 6.667e-07 katal l^-1, kcat/Km(NADH) 1e+04 M^-1 s^-1, Vmax 0.0002117 ± 8.333e-06 mol s^-1 g^-1, kcat 3.92 s^-1
Arabidopsis thaliana: NAD+ diphosphatase (EC 3.6.1.22), NUDT6 (Q9SJC4). Source: Comprehensive analysis of cytosolic Nudix hydrolases in Arabidopsis thaliana (PMID 15878881).
  H2O + NADH => AMP + Reduced nicotinamide nucleotide; cofactor Mg2+; recombinant; pH 8, 37 °C; kcat 0.18 s^-1, concentration(Mg2+) 0.005 M, concentration(NADH) 5e-06 to 0.0003 M, kcat/Km(NADH) 1.4e+04 M^-1 s^-1, Km(NADH) 1.37e-05 ± 4e-07 M, Vmax 5.333e-06 ± 1.667e-07 mol s^-1 g^-1, concentration(unknown compound) 0.0033 to 0.0167 mg/ml
Arabidopsis thaliana: NAD+ diphosphatase (EC 3.6.1.22), NUDT7 (Q9SU14). Source: Comprehensive analysis of cytosolic Nudix hydrolases in Arabidopsis thaliana (PMID 15878881).
  NADH + H2O => AMP + Reduced nicotinamide nucleotide; cofactor Mg2+; recombinant; pH 8, 37 °C; Km(NADH) 3.72e-05 ± 5.3e-06 M, Vmax 1.5e-06 ± 1.667e-07 mol s^-1 g^-1, concentration(Mg2+) 0.005 M, concentration(unknown compound) 0.0033 to 0.0167 mg/ml, concentration(NADH) 5e-06 to 0.0003 M, kcat/Km(NADH) 1500 M^-1 s^-1, kcat 0.06 s^-1
Arabidopsis thaliana: 8-oxo-dGTP diphosphatase (EC 3.6.1.55), NUDT25 (Q9C6Z2). Source: AtNUDX1, an 8-oxo-7,8-dihydro-2'-deoxyguanosine 5'-triphosphate pyrophosphohydrolase, is responsible for eliminating oxidized nucleotides in Arabidopsis (PMID 17804481).
  H2O + NADH => Reduced nicotinamide nucleotide + AMP; cofactor Mg2+
Bacillus methanolicus: NAD+ diphosphatase (EC 3.6.1.22).
  NADH + H2O => AMP + Reduced nicotinamide nucleotide; recombinant; pH 9.5, 50 °C; concentration(Mg2+) 0.01 M, Vmax 0 to 1.667e-06 mol s^-1 g^-1, kcat 0 to 0.04 s^-1
Mus musculus: NAD+ diphosphatase (EC 3.6.1.22), Nudt13 (Q8JZU0). Source: Mouse Nudt13 is a Mitochondrial Nudix Hydrolase with NAD(P)H Pyrophosphohydrolase Activity (PMID 28755312).
  NADH + H2O => AMP + Reduced nicotinamide nucleotide; cofactor Mn2+; rate law Michaelis-Menten; recombinant; 37 °C; concentration(Mn2+) 0.002 M, concentration(unknown compound) 0.00125 mg/ml, concentration(NADH) 5e-05 to 0.0009 M, Km(NADH) 0.00034 M, kcat 7 s^-1
Rattus norvegicus: nucleoside-triphosphate diphosphatase (EC 3.6.1.9).
  H2O + NADH => Reduced nicotinamide nucleotide + AMP; rate law Michaelis-Menten; pH 9, 37 °C; Vmax 0.0001517 mol s^-1 g^-1, Km(NADH) 4.6e-05 M, concentration(NADH) 0.0001 to 0.001 M
  H2O + NADH => Reduced nicotinamide nucleotide + AMP; rate law Competitive inhibition; pH 9, 37 °C; concentration(UDPglucose) 0 to 0.000315 M, Ki(UDPglucose) 0.000141 M, Km(NADH) 4.6e-05 M, Vmax 0.0001517 mol s^-1 g^-1, concentration(NADH) 0.0001 to 0.001 M
  NADH + H2O => AMP + Reduced nicotinamide nucleotide; rate law Competitive inhibition; pH 9, 37 °C; Km(NADH) 4.6e-05 M, Vmax 0.0001517 mol s^-1 g^-1, concentration(NADH) 0.0001 to 0.001 M, concentration(ADPribose) 0 to 0.000241 M, Ki(ADPribose) 6.3e-05 M